Kinetic measurements of one enzymatic reaction
Glycine max: linoleate 13S-lipoxygenase (EC 1.13.11.12), LOX1.1 (P08170). Source: Oxidation of resveratrol catalyzed by soybean lipoxygenase (PMID 12617600).
  forward direction; rate law Michaelis-Menten; pH 9, 25 °C; Vmax 3.5e-06 mol s^-1 g^-1, kcat/Km(cis-Resveratrol) 2200 M^-1 s^-1, Km(cis-Resveratrol) 0.00017 M, kcat 0.38 s^-1, concentration(unknown compound) 0.16 mg/ml, concentration(cis-Resveratrol) 0.0002 to 0.005 M

Reaction: O2 + cis-Resveratrol <-> Unknown (SABIO-RK)